gad2 (ZFIN:ZDB-GENE-030909-9)
Organism: Danio rerio
Type: Gene Ontology causal activity model

Annotated activities:
- gad2 acts causally upstream of or within GABA biosynthetic process [expression pattern: PMID 9634146]
Other statements:
- gad2 has no recorded location [no data found: GO_REF:0000015]